Organism: Escherichia coli (strain SMS-3-5 / SECEC)

Sub-pathway: spermidine from putrescine
Step 1 of 1: Polyamine aminopropyltransferase, gene speE (EcSMS35_0131), UniProt B1LGS2, EC 2.5.1.16
  S-adenosyl 3-(methylsulfanyl)propylamine + putrescine = S-methyl-5'-thioadenosine + spermidine + H(+) [RHEA:12721]
  Location: Cytoplasm
  Evidence for the pathway: by sequence model

Pathway: spermidine biosynthesis (amine and polyamine biosynthesis) in Escherichia coli (strain SMS-3-5 / SECEC).
